# Major facilitator (TC 2.A.1) superfamily, Organic cation transporter (TC 2.A.1.19)
Organism: Homo sapiens
Source: UniProt family, family

Members (23):
1. SLC22A1, SLC22A10, SLC22A11, SLC22A12, SLC22A13, SLC22A14, SLC22A15, SLC22A16, SLC22A17, SLC22A2, SLC22A20P, SLC22A23, SLC22A24, SLC22A25, SLC22A3, SLC22A31, SLC22A4, SLC22A5, SLC22A6, SLC22A7, SLC22A8, SLC22A9, SLC67A1